tyrosine aminotransferase (Aromatic-amino-acid aminotransferase, tyrB, UniProt P04693)

Organism: Escherichia coli K-12
EC: 2.6.1.57; 2.6.1.107
Copies in the complex: 2

Reactions catalysed
4-Hydroxyphenylpyruvic acid + L-Glutamic acid => Oxoglutaric acid + L-Tyrosine
Ketoleucine + L-Glutamic acid => Oxoglutaric acid + L-Leucine

Function
Involved in transferase activity. An aromatic amino acid + 2-oxoglutarate = an aromatic oxo acid + L-glutamate.